Cleavage stimulation factor

Organism: Homo sapiens

Subunits:
Cleavage stimulation factor subunit 1 (CSTF1, UniProt Q05048). One of the multiple factors required for polyadenylation and 3'-end cleavage of mammalian pre-mRNAs. May be responsible for the interaction of CSTF with other factors to form a stable complex on the pre-mRNA.
Cleavage stimulation factor subunit 2 (CSTF2, UniProt P33240). One of the multiple factors required for polyadenylation and 3'-end cleavage of mammalian pre-mRNAs. This subunit is directly involved in the binding to pre-mRNAs (By similarity).
Cleavage stimulation factor subunit 3 (CSTF3, UniProt Q12996). One of the multiple factors required for polyadenylation and 3'-end cleavage of mammalian pre-mRNAs.